OptFlux repository model iCAC490: riboflavin metabolism
Organism: Clostridium acetobutylicum ATCC 824
2 reactions and 2 genes.

1. Nicotinate-nucleotide:dimethylbenzimidazole, EC 2.4.2.21
   Nicotinate D-ribonucleotide + Dimethylbenzimidazole <=> 1.14 H+ + Nicotinate + N1-(5-Phospho-alpha-D-ribosyl)-5,6-dimethylbenzimidazole  (cytoplasm)
   Genes: CAC1372

2. D-ribulose 5-phosphate formate-lyase (L-3,4-dihydroxybutan-2-one, EC 4.1.99.12
   D-Ribulose 5-phosphate => Formate + 1.03 H+ + 3,4-Dihydroxy-2-butanone 4-phosphate  (cytoplasm)
   Genes: CAC0592